Protein: Sf1 (splicing factor 1)
Species: Rattus norvegicus
Database: PhosphoSitePlus regulatory sites
Protein type: RNA splicing; RNA-binding; Spliceosome; Transcription, coactivator/corepressor
UniProt: NP_001104263

Modified sites with a known effect (1):
- S20 phosphorylation: PSKKRKRsRWNQDTM | domain SF1-HH | function: molecular association, regulation | process: RNA splicing, altered | protein binding: U2AF2 (disrupted) | PMID 10449420
